Molybdopterin biosynthesis in Cupriavidus necator (strain ATCC 17699 / DSM 428 / KCTC 22496 / NCIMB 10442 / H16 / Stanier 337) (Ralstonia eutropha)

Class: Cofactor biosynthesis

Member: Cyclic pyranopterin monophosphate synthase, gene moaC (H16_A0554), UniProt Q0KE68, EC 4.6.1.17
  (8S)-3',8-cyclo-7,8-dihydroguanosine 5'-triphosphate = cyclic pyranopterin phosphate + diphosphate [RHEA:49580]
  Function: Catalyzes the conversion of (8S)-3',8-cyclo-7,8-dihydroguanosine 5'-triphosphate to cyclic pyranopterin monophosphate (cPMP).
  Evidence for the pathway: by sequence model
